Subwakefullness Syndrome
Organism: Homo sapiens
Source: DisGeNet, disease

Members (7):
- BHLHE41, CHRNA4, CHRNB2, HTR7, IL1B, POMC, SLC6A3